Target: FAM83G
Organism: Homo sapiens
Identifier: A6ND36
Protein name: Scaffolding CK1 anchoring protein G

Regulation collected from pathway and interaction resources:
- CSNK1A1 (Casein kinase I isoform alpha) acts on FAM83G [BioGRID, HINT, IntAct, Sparser; PMID 33361334, 29789297, 32707033, 33961781, 35271311, 29514862]
- BMPR1A (Bone morphogenetic protein receptor type-1A) activates FAM83G [REACH, RLIMS-P, SIGNOR, Sparser, iPTMnet; PMID 24554596]
- PRKD1 (Serine/threonine-protein kinase D1) activates FAM83G [PhosphoSite, SIGNOR; PMID 32570757]
- Phosphorylation at Ser356 by PRKD1 [PhosphoSite, SIGNOR; PMID 32570757]
- Phosphorylation at Ser610 by BMPR1A [REACH, SIGNOR, Sparser; PMID 24554596]
- Phosphorylation at Ser614 by BMPR1A [REACH, SIGNOR, Sparser; PMID 24554596]
- Phosphorylation at Ser616 by BMPR1A [REACH, RLIMS-P, SIGNOR, Sparser; PMID 24554596]

Intercellular roles and location: intracellular